AMP biosynthesis via salvage pathway in Chlorobium chlorochromatii (strain CaD3)

Class: Purine metabolism

Sub-pathway: AMP from ADP
Step 1 of 1: Adenylate kinase, gene adk (Cag_0827), UniProt Q3ASD2, EC 2.7.4.3
  AMP + ATP = 2 ADP [RHEA:12973]
  Location: Cytoplasm
  Evidence for the pathway: by sequence model

Sub-pathway: AMP from adenine
Step 1 of 1: Adenine phosphoribosyltransferase, gene apt (Cag_0565), UniProt Q3AT37, EC 2.4.2.7
  AMP + diphosphate = 5-phospho-alpha-D-ribose 1-diphosphate + adenine [RHEA:16609]
  Location: Cytoplasm
  Function: Catalyzes a salvage reaction resulting in the formation of AMP, that is energically less costly than de novo synthesis.
  Evidence for the pathway: by sequence model
